EC 1.13.11.62: linoleate 10R-lipoxygenase

Reaction catalysed:
- (9Z,12Z)-octadecadienoate + O2 = (8E,10R,12Z)-10-hydroperoxyoctadeca-8,12-dienoate
Other names: (10R)-dioxygenase; 10R-dioxygenase; 10R-DOX
Comments:
- The enzyme is involved in biosynthesis of oxylipins, which affect sporulation, development, and pathogenicity of Aspergillus spp.
Class: Oxidoreductases (EC 1.-.-.-) > Acting on single donors with incorporation of molecular oxygen (oxygenases). The oxygen incorporated need not be derived from O2 (EC 1.13.-.-) > With incorporation of two atoms of oxygen (EC 1.13.11.-)
Rhea reactions: (9Z,12Z)-octadecadienoate + O2 = (8E,10R,12Z)-10-hydroperoxyoctadeca-8,12-dienoate (RHEA:31695)
Cofactors recorded on its proteins: heme b (2), heme (2)

Swiss-Prot proteins (3 in 3 organisms):
- Aspergillus fumigatus (strain ATCC MYA-4609 / CBS 101355 / FGSC A1100 / Af293) (Neosartorya fumigata): ppoC (Q4WY82)
- Fusarium oxysporum (strain Fo5176) (Fusarium vascular wilt): FOXB_03425 (F9FAJ9)
- Pyricularia oryzae (strain 70-15 / ATCC MYA-4617 / FGSC 8958) (Rice blast fungus) (Magnaporthe oryzae): MGG_10859 (G4N2X9)
